Caption: Photosynthesis-related gene expression in wucai leaves under LT and HT based on the KEGG pathway analysis. Red, green, and blue represent upregulated, downregulated, and nonregulated genes
Paper: Transcriptional profiling reveals changes in gene regulation and signaling transduction pathways during temperature stress in wucai (Brassica campestris L.). Lingyun Yuan, et al. BMC Genomics. 2021;22:687. PMC8456696, F5
Pathway figure: Transcriptional profiling reveals changes in gene regulation and signaling transduction pathways during temperature stress in wucai (Brassica campestris L.)
